# capsule polysaccharide biosynthesis locus of Bacteroides fragilis (PUL0524)

Experimentally studied polysaccharide utilization locus (dbCAN-PUL).
Substrate: capsule polysaccharide
Direction: biosynthesis
Organism: Bacteroides fragilis
Genome: NC_006347.1, 2340878-2357627
Loci: BF1995-BF2008
Evidence: sequence homology analysis, microscopy
PMID: 20829291
CAZyme families: GT2,GT2,GT4,GT101|GT0,GT4,GT2,GT2
Paper: Twenty-eight divergent polysaccharide loci specifying within- and amongst-strain capsule diversity in three strains of Bacteroides fragilis. 20829291, Microbiology (Reading). 2010 Nov;156(Pt 11):3255-3269. doi: 10.1099/mic.0.042978-0. Epub 2010 Sep 9.

Comparison of the complete genome sequence of Bacteroides fragilis 638R, originally isolated in the USA, was made with two previously sequenced strains isolated in the UK (NCTC 9343) and Japan (YCH46). The presence of 10 loci containing genes associated with polysaccharide (PS) biosynthesis, each including a putative Wzx flippase and Wzy polymerase, was confirmed in all three strains, despite a lack of cross-reactivity between NCTC 9343 and 638R surface PS-specific antibodies by immunolabelling and microscopy. Genomic comparisons revealed an exceptional level of PS biosynthesis locus diversity. Of the 10 divergent PS-associated loci apparent in each strain, none is similar between NCTC 9343 and 638R. YCH46 shares one locus with NCTC 9343, confirmed by mAb labelling, and a second different locus with 638R, making a total of 28 divergent PS biosynthesis loci amongst the three strains. The lack of expression of the phase-variable large capsule (LC) in strain 638R, observed in NCTC 9343, is likely to be due to a point mutation that generates a stop codon within a putative initiating glycosyltransferase, necessary for the expression of the LC in NCTC 9343. Other major sequence differences were observed to arise from different numbers and variety of inserted extra-chromosomal elements, in particular prophages. Extensive horizontal gene transfer has occurred within these strains, despite the presence of a significant number of divergent DNA restriction and modification systems that act to prevent acquisition of foreign DNA. The level of amongst-strain diversity in PS biosynthesis loci is unprecedented.

Genes in order:

BF_RS09390, 1-1221 (-): CAZyme, GT2_Glyco_tranf_2_3 + GT2
BF_RS09395, 1218-2675 (-)
BF_RS09400, 2737-3591 (-): CAZyme, GT2_Glycos_transf_2 + GT2
BF_RS09405, 3575-4732 (-): CAZyme, GT4
BF_RS09410, 4738-5649 (-): CAZyme, GT101 + GT0
BF_RS09415, 5671-6789 (-)
BF_RS09420, 6818-8278 (-): transporter, TC 2.A.66.2.23
BF_RS09425, 8289-9467 (-): CAZyme, GT4
BF_RS09430, 10060-11280 (-): CAZyme, GT2_Glyco_tranf_2_3 + GT2
BF_RS09435, 11505-12395 (-): CAZyme, GT2_Glycos_transf_2 + GT2
BF_RS09440, 12434-13780 (-)
BF_RS09445, 13773-15986 (-)
BF_RS09450, 16001-16750 (-)